L-arginine biosynthesis in Streptococcus pyogenes serotype M18 (strain MGAS8232)

Class: Amino-acid biosynthesis

Sub-pathway: carbamoyl phosphate from bicarbonate
Step 1 of 1: Carbamoyl phosphate synthase small chain, gene carA (spyM18_0893), UniProt P58894, EC 6.3.5.5
  hydrogencarbonate + L-glutamine + 2 ATP + H2O = carbamoyl phosphate + L-glutamate + 2 ADP + phosphate + 2 H(+) [RHEA:18633]
  L-glutamine + H2O = L-glutamate + NH4(+) [RHEA:15889]
  Function: Small subunit of the glutamine-dependent carbamoyl phosphate synthetase (CPSase). CPSase catalyzes the formation of carbamoyl phosphate from the ammonia moiety of glutamine, carbonate, and phosphate donated by ATP, constituting the first step of 2 biosynthetic pathways, one leading to arginine and/or urea and the other to pyrimidine nucleotides. The small subunit (glutamine amidotransferase) binds and cleaves glutamine to supply the large subunit with the substrate ammonia.
  Evidence for the pathway: by sequence model
Step 1 of 1: Carbamoyl phosphate synthase large chain, gene carB (spyM18_0895), UniProt P58941, EC 6.3.4.16, 6.3.5.5
  hydrogencarbonate + L-glutamine + 2 ATP + H2O = carbamoyl phosphate + L-glutamate + 2 ADP + phosphate + 2 H(+) [RHEA:18633]
  hydrogencarbonate + NH4(+) + 2 ATP = carbamoyl phosphate + 2 ADP + phosphate + 2 H(+) [RHEA:18029]
  Cofactors: Mg(2+), Mn(2+)
  Function: Large subunit of the glutamine-dependent carbamoyl phosphate synthetase (CPSase). CPSase catalyzes the formation of carbamoyl phosphate from the ammonia moiety of glutamine, carbonate, and phosphate donated by ATP, constituting the first step of 2 biosynthetic pathways, one leading to arginine and/or urea and the other to pyrimidine nucleotides. The large subunit (synthetase) binds the substrates ammonia (free or transferred from glutamine from the small subunit), hydrogencarbonate and ATP and carries out an ATP-coupled ligase reaction, activating hydrogencarbonate by forming carboxy phosphate which reacts with ammonia to form carbamoyl phosphate.
  Evidence for the pathway: by sequence model
